A drug

## Efficacy
- Antitoxin

Name of this drug: Freeze-dried tetanus antitoxin, equine (JAN)
KEGG drug D06513

## Classification
- Anatomical Therapeutic Chemical (ATC) classification > J ANTIINFECTIVES FOR SYSTEMIC USE > J06 IMMUNE SERA AND IMMUNOGLOBULINS > J06A IMMUNE SERA > J06AA Immune sera > J06AA02 Tetanus antitoxin

## Comment
- ATC code: J06AA02
- Chemical structure group: DG00669

## Cross-references
- CAS: 93384-51-1
- PubChem: 47208169
